17alpha,21-Dihydroxypregnenolone (cpd03267) in ModelSEED biochemistry

formula C21H32O4, charge 0, mass 348.0; SMILES C[C@]12CC[C@H](O)CC1=CC[C@@H]1[C@@H]2CC[C@@]2(C)[C@H]1CC[C@]2(O)C(=O)CO; InChIKey JNHJGXQUDOYJAK-IYRCEVNGSA-N

KEGG C05487

Formed in:
- NADPH + O2 + H+ + 17alpha-Hydroxypregnenolone => H2O + NADP + 17alpha,21-Dihydroxypregnenolone (rxn03196, EC 1.14.99.10)
- NADH + H+ + Cortodoxone <=> NAD + 17alpha,21-Dihydroxypregnenolone (rxn03317, EC 1.1.1.145, 5.3.3.1)
- NADPH + H+ + Cortodoxone <=> NADP + 17alpha,21-Dihydroxypregnenolone (rxn03319, EC 1.1.1.145, 5.3.3.1)
- NADH + 17alpha-Hydroxypregnenolone => NADP + 17alpha,21-Dihydroxypregnenolone (rxn03645)
Consumed in:
- NADPH + O2 + H+ + 17alpha,21-Dihydroxypregnenolone => H2O + NADP + 11beta,17alpha,21-Trihydroxypregnenolone (rxn03318, EC 1.14.15.4)
- O2 + 2 H+ + 17alpha,21-Dihydroxypregnenolone + Reducedferredoxin <=> H2O + 11beta,17alpha,21-Trihydroxypregnenolone + Oxidizedferredoxin (rxn12002, EC 1.14.15.4)